3,4,3',4'-tetrachloroazobenzene
Homo sapiens, Comparative Toxicogenomics Database, MeSH C013279

3,4,3',4'-tetrachloroazobenzene binds to protein:
- AHR, AR, ESR1, ESR2, NR3C1, NR3C2, PGR (PMID 26878642)

Effects on cell and tissue processes:
- 3,4,3',4'-tetrachloroazobenzene results in increased androgen receptor signaling pathway, in Mesenchymal Stem Cells, Cell Line, Tumor (PMID 26878642)
- 3,4,3',4'-tetrachloroazobenzene results in increased positive regulation of intracellular estrogen receptor signaling pathway, in Mesenchymal Stem Cells, Cell Line, Tumor (PMID 26878642)
